Causal activity model. Organism: Homo sapiens.

1. endoplasmic reticulum-endosome tether activity, enabled by VAPA [direct assay: PMID 31548609]
   occurs in: endoplasmic reticulum membrane [PMID 31548609]
   part of: lipid transport [PMID 31548609]
   directly positively regulates (+) step 2 (OSBP phosphatidylinositol-4-phosphate-cholesterol exchange activity) [direct assay: PMID 31548609]

2. phosphatidylinositol-4-phosphate-cholesterol exchange activity, enabled by OSBP [direct assay: PMID 31548609]
   1-phosphatidyl-1D-myo-inositol 4-phosphate(3-) (located in lysosomal membrane) + cholesterol (located in endoplasmic reticulum membrane) => 1-phosphatidyl-1D-myo-inositol 4-phosphate(3-) (located in endoplasmic reticulum membrane) + cholesterol (located in lysosomal membrane) [PMID 31548609]
   occurs in: endoplasmic reticulum-lysosome membrane contact site [PMID 31548609]
   part of: lipid transport [PMID 31548609]

3. guanyl-nucleotide exchange factor activity, enabled by LAMTOR1 [direct assay: PMID 28336668]
   occurs in: lysosomal membrane [PMID 28336668]
   part of: positive regulation of TORC1 signaling [PMID 28336668]
   directly positively regulates (+) step 6 (RRAGA GTPase activity) [direct assay: PMID 28336668]

4. cholesterol transfer activity, enabled by NPC1 [direct assay: PMID 28336668]
   occurs in: lysosomal membrane [PMID 28336668]
   part of: negative regulation of TORC1 signaling [PMID 28336668]
   directly negatively regulates (-) step 5 (SLC38A9 sterol sensor activity) [direct assay: PMID 28336668]

5. sterol sensor activity, enabled by SLC38A9 [direct assay: PMID 28336668]
   occurs in: lysosomal membrane [PMID 28336668]
   part of: positive regulation of TORC1 signaling [PMID 28336668]
   small-molecule activator (+): cholesterol (located in lysosomal membrane)
   directly positively regulates (+) step 6 (RRAGA GTPase activity) [direct assay: PMID 28336668]

6. GTPase activity, enabled by RRAGA [direct assay: PMID 28336668]
   occurs in: lysosomal membrane [PMID 28336668]
   part of: positive regulation of TORC1 signaling [PMID 28336668]
   directly positively regulates (+) step 7 (MTOR protein serine/threonine kinase activity) [direct assay: PMID 28336668]

7. protein serine/threonine kinase activity, enabled by MTOR [direct assay: PMID 28336668]
   occurs in: lysosomal membrane [PMID 28336668]
   part of: positive regulation of TORC1 signaling [PMID 28336668]
   directly positively regulates (+) step 8 (RPS6KB1 protein serine/threonine kinase activity) [direct assay: PMID 28336668]

8. protein serine/threonine kinase activity, enabled by RPS6KB1 [direct assay: PMID 28336668]
   occurs in: cytosol [PMID 28336668]
   part of: TORC1 signaling [PMID 28336668]

Gene products: LAMTOR1, MTOR, NPC1, OSBP, RPS6KB1, RRAGA, SLC38A9, VAPA

Model: Cholesterol transport activity of OSBP between endosome and ER (Human)